ZNF653 (zinc finger protein 653)
Homo sapiens, HTRIdb

Content: experimentally verified transcription factor binding to human genes, grouped by technique and paper

Chromatin Immunoprecipitation, PMID 19340300 (1):
CDKN2A
